Organism: Homo sapiens
Category: Metabolite Pathway / Drug Action

Compounds and other labels in the diagram:
Decitabine

Pathway: Decitabine Drug Metabolism Action Pathway (SMP0143677, PW145345)